Relations of Homo sapiens RAB6C-AS1 in Comparative Toxicogenomics Database, through Pathway Commons

RAB6C-AS1 is affected by aflatoxin B1 [PMID 30157460].